One subsystem of Ankrah2021 - Genome scale metabolic model of Drosophila gut microbe Acetobacter fabarum (BioModels MODEL2002040002), a genome-scale metabolic model of Acetobacter fabarum: 3 reactions and 4 genes.

reaction | equation | compartment | EC | gene rule | PMID
Aldose reductase (methylglyoxal) | H+ + Methylglyoxal + NADPH => Acetol + NADP+ | cytoplasm | 1.1.1, 1.1.1.- | HK20_10090 | -
Lactoylglutathione lyase | Reduced glutathione + Methylglyoxal => (R)-S-Lactoylglutathione | cytoplasm | 4.4.1.5 | HK20_02220 or HK20_09815 | -
Hydroxyacylglutathione hydrolase | H2O + (R)-S-Lactoylglutathione => Reduced glutathione + H+ + D-Lactate | cytoplasm | 3.1.2.6 | HK20_10330 | -

Subsystem: Methylglyoxal Metabolism